Organism: Homo sapiens

Regulation collected from pathway and interaction resources:
- TP53 (Cellular tumor antigen p53) induces transcription of [this gene product] [HTRI, HTRIdb, DoRothEA confidence D; PMID 16980608]
- Transcription factors without a cited paper, each regulates transcription of [this gene product]: STAT2 [HOCOMOCO, KEGG, DoRothEA confidence C]

Intercellular roles and location: intracellular

Target: ZFP37
Identifier: Q9Y6Q3
Protein name: Zinc finger protein 37 homolog